Pathway figure: CD86 in the survival of CLL cells
Paper: CD86, the double agent: Significance of CD86 expression in B‐cell malignancies. Gábor Barna, et al. Int J Cancer. 2025 Jul 10;157(9). PMC12407040, F2
Text mining of the figure suggests these Homo sapiens genes: BTK, CD86, CD40, CD28

Caption: The role of CD86 in the survival of CLL cells. CD86 expression is lower on CLL cells than healthy B cells; however, several signals can increase its expression, such as BTK activation and CD40 stimulation. The Bcl‐2 inhibitor venetoclax (Ven) and BTK inhibitors (BTKi) decrease CD86 expression, but at the onset of resistance, it is increased. Therefore, CD86 is a useful indicator of the activity of these signaling pathways. Furthermore, CD86 has been observed to facilitate the activation of Treg cells, which exert an immunosuppressive effect that contributes to the survival of tumor cells. BTK, Bruton's tyrosine kinase; Mcl‐1, Myeloid cell leukemia 1; Treg, regulatory T cell
